Organism: Bacillales
Source: RegPrecise 3
Regulator type: Transcription factor
Regulation mode: repressor
Genomes: Bacillus clausii KSM-K16 (5 genes); Bacillus subtilis subsp. subtilis str. 168 (6 genes); Bacillus halodurans C-125 (5 genes); Bacillus licheniformis DSM 13 (6 genes); Bacillus pumilus SAFR-032 (6 genes)
Most common sites: TTAAGTAAAATATTTTACTAAA, GAAAGTAAAATATTTTACTAAA, TTAGGTAAAAAAATTTACTCTA, TTTCCGAAAATATTTTACTCAT, ATTAGTAAAATATTTTACTAAA, TTTCGTAAAACATTTTACCTGT

Regulated gene orthologs, most conserved first:
- ganO (Arabinogalactan oligomer ABC transporter, binding protein): 5 of 5 genomes (ABC3520, BSU34160, BH2019, BLi04280, BPUM_3613)
- ganP (Arabinogalactan oligomer ABC transporter, membrane protein): 5 of 5 genomes (ABC3519, BSU34150, BH2020, BLi04279, BPUM_3614)
- ganQ (Arabinogalactan oligomer ABC transporter, membrane protein): 5 of 5 genomes (ABC3518, BSU34140, BH2021, BLi04278, BPUM_3615)
- ganB (Arabinogalactan endo-1,4-beta-galactosidase precursor (EC 3.2.1.89)): 5 of 5 genomes (ABC3517, BSU34120, BH2023, BLi04276, BPUM_3616)
- ganA (Arabinogalactan type I oligomer exo-hydrolase (beta-galactosidase, lactase)): 5 of 5 genomes (ABC3516, BSU34130, BH2022, BLi04277, BPUM_3617)
- ganR (Transcriptional regulator of galactan utilization operon, LacI family): 3 of 5 genomes (BSU34170, BLi04281, BPUM_3612)

Regulog: GanR - Bacillales
Biological process: Galactan utilization
Effector: Beta-galactosides
Regulator family: LacI
